lophirone C
Mus musculus, Comparative Toxicogenomics Database, MeSH C000613964

Lophirone C results in increased expression of protein:
- Nfe2l2, Pik3r1 (PMID 29697884)

Interactions in context:
- lophirone C inhibits the reaction [Acetaminophen results in decreased secretion of ALB protein] (PMID 29697884)
- lophirone C inhibits the reaction [Acetaminophen results in decreased activity of CAT protein] (PMID 29697884)
- lophirone C inhibits the reaction [Acetaminophen results in increased expression of RELA protein] (PMID 29697884)

Effects on cell and tissue processes:
- lophirone C inhibits the reaction [Acetaminophen results in increased bilirubin transport], in Serum (PMID 29697884)
- lophirone C inhibits the reaction [[Acetaminophen results in increased bilirubin transport] which results in increased abundance of Bilirubin], in Serum (PMID 29697884)
- lophirone C inhibits the reaction [Acetaminophen results in increased glutathione metabolic process], in Liver (PMID 29697884)
- lophirone C inhibits the reaction [[Acetaminophen results in increased glutathione metabolic process] which results in decreased abundance of Glutathione], in Liver (PMID 29697884)
- lophirone C inhibits the reaction [Acetaminophen results in increased lipid oxidation], in Liver (PMID 29697884)
- lophirone C inhibits the reaction [[Acetaminophen results in increased lipid oxidation] which results in increased abundance of Malondialdehyde], in Liver (PMID 29697884)
- lophirone C inhibits the reaction [Acetaminophen results in increased negative regulation of protein kinase B signaling], in Liver (PMID 29697884)
- lophirone C inhibits the reaction [Acetaminophen results in increased negative regulation of superoxide dismutase activity], in Liver (PMID 29697884)
- lophirone C results in increased positive regulation of protein kinase C signaling, in Liver (PMID 29697884)
- lophirone C inhibits the reaction [Acetaminophen results in increased protein oxidation], in Liver (PMID 29697884)
